EC 5.3.3.2: isopentenyl-diphosphate DELTA-isomerase (BRENDA) (part 1 of 6)
Reaction: isopentenyl diphosphate = dimethylallyl diphosphate
Class: Isomerases > Intramolecular oxidoreductases > Transposing C=C bonds
Synonyms: Isomerase, isopentenylpyrophosphate DELTA-, Methylbutenylpyrophosphate isomerase, Isopentenylpyrophosphate isomerase, Isopentenyl pyrophosphate isomerase, IPP isomerase, IPP-isomerase, Isopentenyldiphosphate DELTA-isomerase, Isopententenyl diphosphate:dimethylallyl diphosphate isomerase, Isopentenyl pyrophosphate isomerase:dimethylallyl pyrophosphate isomerase, IPPI1, IPPI2, IPP:DMAPP, isopentenyl diphosphate:dimethylallyl diphosphate isomerase, IDI, IPPI, Idi-2, isopentenyl-diphosphate delta-isomerase 1, IPPISOM, isopentenyl diphosphate isomerase, type 2 isopentenyl-diphosphate isomerase, IPI, SlIPI, type 2 isopentenyl diphosphate isomerase, type II isopentenyl diphosphate isomerase, type I isopentenyl diphosphate isomerase, IDI-1, type II isopentenyl diphosphate:dimethylallyl diphosphate isomerase, IDP isomerase, type 1 IPP isomerase, isopentenyl diphosphate isomerase 1, IDI1, type-2 isopentenyl diphosphate isomerase, IPI1, type 2 isopentenyl diphosphate:dimethylallyl diphosphate isomerase, type 2 isopentenyl diphosphate: dimethylallyl diphosphate isomerase, FNI, type-I isopentenyl pyrophosphate isomerase, fcd1
BRENDA pathways: mevalonate metabolism
KEGG pathways: Biosynthesis of secondary metabolites; Terpenoid backbone biosynthesis
MetaCyc pathways: all-trans-farnesol biosynthesis; bisabolene biosynthesis (engineered); isoprene biosynthesis II (engineered); methylerythritol phosphate pathway I; methylerythritol phosphate pathway II; mevalonate pathway I (eukaryotes and bacteria); mevalonate pathway II (haloarchaea); mevalonate pathway III (Thermoplasma); mevalonate pathway IV (archaea); mono-trans, poly-cis decaprenyl phosphate biosynthesis

Protein:
- Saccharomyces cerevisiae, Rattus norvegicus, Sus scrofa, Ricinus communis, Acholeplasma laidlawii, Citrus sp., Cucurbita sp., Pinus radiata, Claviceps purpurea, Gallus gallus, Bombyx mori, Claviceps sp., Claviceps sp. SD58, Capsicum annuum, Narcissus pseudonarcissus, Homo sapiens, Schizosaccharomyces pombe, Cinchona robusta, Haematococcus lacustris, Phaffia rhodozyma, Salvia officinalis, Catharanthus roseus, Morinda citrifolia, Escherichia coli, Saccharolobus shibatae, Thermococcus kodakarensis, Thermus thermophilus, Thermus thermophilus HB 27, Bacillus subtilis, Gossypium barbadense, Vitis vinifera x Vitis riparia, Vitis vinifera x Vitis vinifera, Methanocaldococcus jannaschii, Staphylococcus aureus, Populus trichocarpa, Choristoneura fumiferana, Manduca sexta, Aedes aegypti, Streptococcus pneumoniae, Artemisia annua [Agranoff 1960, Koyama 1973, Green 1975, Holloway 1972, Banthorpe 1977, Reardpon 1985, Satterwhite 1985, Koyama 1985, Muehlbacher 1985, Bruenger 1986, Dogbo 1987, Lutzow 1988, Muehlbacher 1988, Hahn 1996, Hahn 1995, Ramos-Valdivia 1997, Kajiwara 1997, Lanznaster 1991, Street 1990a, Street 1990b, Anderson 1989, Wanders 1996, Ramos-Valdivia 1998, Oudjama 2001, Thompson 2002]
- further papers [Wouters 2003a, Wouters 2004, Hemmi 2004, Siddiqui 2005, de Ruyck 2005, Laupitz 2004, Lee 2006, Johnston 2007, Fujiwara 2008, Wang 2009, Walker 2008, Ghimire 2009, Ohto 2009, Battilana 2009, Hoshino 2011, Sharma 2010, Thibodeaux 2010, Zhou 2013, Sen 2012, Diaz 2012, Heaps 2011, Thibodeaux 2017, Janczak 2016, Neti 2016, Chaves 2016]
- further papers [Ma 2017]
- 4 enzyme forms: I, II, III, and IV; Gallus gallus [Sagami 1983]
- cultivar M82; Solanum lycopersicum [Pankratov 2016]
- cultivar Pacifica Pink; Catharanthus roseus [Guirimand 2012]
- expressed in Escherichia coli; Saccharomyces cerevisiae [Lu 1992, Christensen 1994]
- isoform IDI-2; Thermus thermophilus [Rothman 2008]
- isoform IDI2; Homo sapiens, Thermus thermophilus [Clizbe 2007, de Ruyck 2008b]
- strain PCC 6803 ORF sll 1556; Synechocystis sp. [Barkley 2004b]
- tomato; Solanum lycopersicum [Spurgeon 1984, Jones 1985]
- type I isopentenyl-diphosphate D-isomerase; Escherichia coli [Carrigan 2003]
- type II enzyme; Staphylococcus aureus, Staphylococcus aureus IDI-2 [Kittleman 2007]
- type II enzyme, isoform IDI-2; Methanocaldococcus jannaschii [Hoshino 2006]
- type II enzyme, recombinant protein; Thermus thermophilus [Rothman 2007]
- type II isopentenyl diphosphate isomerase; Methanothermobacter thermautotrophicus [Barkley 2004a]
- type II isopentenyl diphosphate/dimethylallyl diphosphate isomerase; Staphylococcus aureus [Thibodeaux 2008]
- A0A067K3N5; Jatropha curcas [Wei 2014]
- A0A067ZIC8; Lycium chinense [Li 2016]
- fni (B2ILS5); Streptococcus pneumoniae, Streptococcus pneumoniae CGSP14 [de Ruyck 2014]
- fni (P50740); Bacillus subtilis [Takagi 2004]
- fni (P50740) (type II isopentenyl diphosphate:dimethylallyl diphosphate isomerase); Bacillus subtilis [Steinbacher 2003]
- fni (P61615); Saccharolobus shibatae [Unno 2009, Nakatani 2012, Nagai 2011]
- fni (P61615) (type 2 isopentenyl diphosphate isomerase); Saccharolobus shibatae [Yamashita 2004]
- idi (Q46822); Escherichia coli [Durbecq 2001, Wouters 2003b, de Ruyck 2006, de Ruyck 2008a, Lai 2009, Berthelot 2012]
- idi (Q46822) (wild type and strain Y104F); Escherichia coli [Wouters 2005]
- IDI1 (O35586); Mesocricetus auratus [Paton 1997]
- Idi1 (O35760); Rattus norvegicus [Paton 1997]
- IDI1 (P15496); Saccharomyces cerevisiae [Chen 2018]
- IDI1 (Q13907); Homo sapiens [Zheng 2007]
- IDI1 (Q13907) (isoform 1 and isoform 2); Homo sapiens [Berthelot 2012]
- IDI1 (Q13907) (type I enzyme); Homo sapiens [Zhang 2007]
- idi2 (A6YQV2) (isoform IDI2); Pyrococcus furiosus [Dutoit 2008]
- IDI2 (H6VLF2); Salvia miltiorrhiza [Zhang 2015]
- IPI (A9LRT7); Solanum lycopersicum [Sun 2010]
- ipi (Q0QYT2); Ipomoea batatas [Liao 2008]
- IPI2 (Q0MW34); Camptotheca acuminata [Pan 2008]
- IPP1 (Q38929), IPP2 (Q42553) (IPP1 (Q38929): isoform Idi1; IPP2 (Q42553): isoform IDI2); Arabidopsis thaliana [Phillips 2008]
- IPP1 (Q38929), IPP2 (Q42553) (IPP1 (Q38929): isoform Ipi1; IPP2 (Q42553): isoform Ipi2); Arabidopsis thaliana [Okada 2008]

Reaction and mechanism:
- Isopentenyl diphosphate = dimethylallyl diphosphate (catalytic mechanism in which a cysteine initiates the reaction by protonating the carbon-carbon double bond, with the antarafacial rearrangement ultimately achieved by one of the glutamates involved in the metal coordination sphere); Escherichia coli [Durbecq 2001]
- Isopentenyl diphosphate = dimethylallyl diphosphate (in the rate determining step, the C2-H bond of isopentenyl diphosphate is cleaved. General acid/base catalysis may be involved during turnover); Staphylococcus aureus [Thibodeaux 2008]
- Isopentenyl diphosphate = dimethylallyl diphosphate (interconversion of substrate is catalyzed by a stereoselective antarafacial [1.3] transposition of a proton involving residues C87, E149, W197 and Y137); Homo sapiens [Zheng 2007]
- Isopentenyl diphosphate = dimethylallyl diphosphate (reaction involves protonation and deprotonation of the isoprenoid unit and proceeds through a carbocationic transition state. Glu116/Tyr104 and Cys67 are involved in the antarafacial addition/elimination of protons during isomerization); Escherichia coli [Wouters 2003b]
- Isopentenyl diphosphate = dimethylallyl diphosphate (the mechanism of isomerizaion reaction involves protonation of the unactivated carbon-carbon double bond in the substrate, Glu116 is involved in the protonation step and Cys67 is involved in the elimination step); Escherichia coli [Wouters 2004]

Natural substrates and products:
- enzyme in the pathway of conversion of isopentenyl diphosphate to phytoene; Solanum lycopersicum, Narcissus pseudonarcissus [Jones 1985, Lutzow 1988]
- enzyme of the isoprenoid pathway; Ricinus communis [Green 1975]
- induced after addition of a homogenate of the phytopathogenic fungus Phytophthora cinnamomi. Enzyme may be involved in the biosynthesis of anthraquinone phytoalexins that accumulate rapidly after elicitation of Cinchona cells; Cinchona robusta [Ramos-Valdivia 1997]
- key enzyme in biosynthesis of isoprenoids; Escherichia coli [Wouters 2003b, Wouters 2004]
- Isopentenyl diphosphate -> ?; Schizosaccharomyces pombe, Saccharomyces cerevisiae [Hahn 1995, Street 1990a, Street 1990b]
- Isopentenyl diphosphate -> ? (essential activation step in isoprenoid biosynthetic pathway); Homo sapiens [Hahn 1996]
- isopentenyl diphosphate -> dimethylallyl diphosphate; Escherichia coli, Saccharolobus shibatae, Populus trichocarpa, Homo sapiens, Sus scrofa, Manduca sexta, Choristoneura fumiferana, Aedes aegypti, Thermus thermophilus, Catharanthus roseus, Jatropha curcas, Saccharomyces cerevisiae [Ghimire 2009, Ohto 2009, Unno 2009, Lai 2009, Nakatani 2012, Zhou 2013, Berthelot 2012, Sen 2012, Diaz 2012, Heaps 2011, Guirimand 2012, Nagai 2011, Wei 2014, Chen 2018]
- isopentenyl diphosphate -> dimethylallyl diphosphate (the enzyme catalyzes a crucial activation step in the isoprenoid biosynthesis pathway); Escherichia coli [Durbecq 2001]
- isopentenyl diphosphate -> dimethylallyl diphosphate (the enzyme catalyzes the interconversion of the fundamental five carbon homoallylic and allylic diphosphate building blocks required for biosynthesis of isoprenoid compounds); Methanothermobacter thermautotrophicus [Barkley 2004a]
- isopentenyl diphosphate <=> dimethylallyl diphosphate; Solanum lycopersicum, Staphylococcus aureus, Streptococcus pneumoniae, Streptococcus pneumoniae CGSP14, Lycium chinense, Salvia miltiorrhiza [Sun 2010, Thibodeaux 2017, Janczak 2016, Neti 2016, de Ruyck 2014, Li 2016, Zhang 2015, Chaves 2016, Pankratov 2016]
- isopentenyl diphosphate <=> dimethylallyl diphosphate (steady-state equilibrium ratio of isopentenyl diphosphate/dimethylallyl diphosphate of approximately 1:7); Artemisia annua [Ma 2017]

References:
[Agranoff 1960] Agranoff, B.W.; Eggerer, H.; Henning, U.; Lynen, F. Biosynthesis of terpenes. VII. Isopentenyl pyrophosphate isomerase (1960), J. Biol. Chem., 235, 326-332.
[Koyama 1973] Koyama, T.; Ogura, K.; Seto, S. Studies on isopentenyl pyrophosphate isomerase with artificial substrates (1973), J. Biol. Chem., 248, 8043-8051.
[Green 1975] Green, T.R.; Dennis, D.T.; West, C.A. Compartmentation of isopentenyl pyrophosphate isomerase and prenyl transferase in developing castor bean endosperm (1975), Biochem. Biophys. Res. Commun., 64, 976-982.
[Holloway 1972] Holloway, P.W. Isopentenylpyrophosphate isomerase (1972), The Enzymes, 3rd Ed. (Boyer, P. D. , ed. ), 6, 565-572.
[Banthorpe 1977] Banthorpe, D.V.; Doonan, S.; Gutowski, J.A. Isopentenyl pyrophosphate isomerase from pig liver (1977), Arch. Biochem. Biophys., 184, 381-390.
[Sagami 1983] Sagami, H.; Ogura, K. Multiple forms of isopentenyl pyrophosphate isomerase of avian liver (1983), J. Biochem., 94, 975-979.
[Spurgeon 1984] Spurgeon, S.L.; Sathymoorthy, N.; Porter, J.W. Isopentenyl pyrophosphate isomerase and prenyltransferase from tomato fruit plastids (1984), Arch. Biochem. Biophys., 230, 446-454.
[Reardpon 1985] Reardpon, J.E.; Abeles, R.H. Time-dependent inhibition of isopentenyl pyrophosphate isomerase by 2-(dimethylamino)ethyl pyrophosphate (1985), J. Am. Chem. Soc., 107, 4078-4079.
[Satterwhite 1985] Satterwhite, D.M. Isopentenyldiphosphate DELTA-isomerase (1985), Methods Enzymol., 110, 92-99.
[Jones 1985] Jones, B.L.; Porter, J.W. Enzymatic synthesis of phytoene (1985), Methods Enzymol., 110, 209-220.
[Koyama 1985] Koyama, T.; Matsubara, M.; Ogura, K. Isoprenoid enzyme systems of silkworm. I. Partial purification of isopentenyl pyrophosphate isomerase, farnesyl pyrophosphate synthetase, and geranylgeranyl pyrophosphate synthetase (1985), J. Biochem., 98, 449-456.
[Muehlbacher 1985] Muehlbacher, M.; Poulter, C.D. Isopentenyl diphosphate:dimethylallyl diphosphate isomerase. Irreversible inhibition of the enzyme by active-site directed covalent attachment (1985), J. Am. Chem. Soc., 107, 8307-8308.
[Bruenger 1986] Bruenger, E.; Chayet, L.; Rilling, H.C. Isopentenyl pyrophosphate isomerase:dimetylallyl pyrophosphate isomerase: isolation from Claviceps sp. SD 58 and Comparison to the mammalian enzyme (1986), Arch. Biochem. Biophys., 248, 620-625.
[Dogbo 1987] Dogbo, O.; Camara, B. Purification of isopentenyl pyrophosphate isomerase and geranylgeranyl pyrophosphate synthase from Capsicum chromoplasts by affinity chromatography (1987), Biochim. Biophys. Acta, 920, 140-148.
[Lutzow 1988] Lutzow, M.; Beyer, P. The isopentenyl-diphosphate DELTA-isomerase and its relation to the phytoene synthase complex in daffodil chromoplasts (1988), Biochim. Biophys. Acta, 959, 118-126.
[Muehlbacher 1988] Muehlbacher, M.; Poulter, C.D. Isopentenyl-diphosphate isomerase: inactivation of the enzyme with active-site-directed irreversible inhibitors and transition-state analogues (1988), Biochemistry, 27, 7315-7328.
[Hahn 1996] Hahn, F.M.; Xuan, J.W.; Chambers, A.F.; Poulter, C.D. Human isopentenyl diphosphate:dimethylallyl diphosphate isomerase: overproduction, purification, and characterization (1996), Arch. Biochem. Biophys., 332, 30-34.
[Lu 1992] Lu, X.J.; Christensen, D.J.; Poulter, C.D. Isopentenyl-diphosphate isomerase: irreversible inhibition by 3-methyl-3,4-epoxybutyl diphosphate (1992), Biochemistry, 31, 9955-9960.
[Paton 1997] Paton, V.G.; Shackelford, J.E.; Krisan, S.K. Cloning and subcellular localization of hamster and rat isopentenyl diphosphate dimethylallyl diphosphate isomerase (1997), J. Biol. Chem., 272, 18945-18950.
[Hahn 1995] Hahn, F.M.; Poulter, C.D. Isolation of Schizosaccharomyces pombe isopentenyl diphosphate isomerase cDNA clones by complementation and synthesis of the enzyme in Escherichia coli (1995), J. Biol. Chem., 270, 11298-11303.
[Ramos-Valdivia 1997] Ramos-Valdivia, A.C.; van der Heijden, R.; Verpoorte, R.; Camara, B. Purification and characterization of two isoforms of isopentenyl-diphosphate isomerase from elicitor-treated Cinchona robusta cells (1997), Eur. J. Biochem., 249, 161-170.
[Kajiwara 1997] Kajiwara, S.; Fraser, P.D.; Kondo, K.; Misawa, N. Expression of an exogenous isopentenyl diphosphate isomerase gene enhances isoprenoid biosynthesis in Escherichia coli (1997), Biochem. J., 324, 421-426.
[Lanznaster 1991] Lanznaster, N.; Croteau, R. Dye-ligand immobilized metal ion interaction chromatography for the purification of enzymes of prenyl pyrophosphate metabolism (1991), Protein Expr. Purif., 2, 69-74.
[Christensen 1994] Christensen, D.J.; Poulter, C.D. Enzymatic synthesis of isotopically labeled isoprenoid diphosphates (1994), Bioorg. Med. Chem., 2, 631-637.
[Street 1990a] Street, I.P.; Christensen, D.J.; Poulter, C.D. Hydrogen exchange during enzyme-catalyzed isomerization of isopentenyl diphosphate and dimethylallyl diphosphate (1990), J. Am. Chem. Soc., 112, 8577-8578.
[Street 1990b] Street,I.P.; Poulter, C.D. Isopentenyldiphosphate:dimethylallyldiphosphate isomerase: construction of a high-level heterologous expression system for the gene from Saccharomyces cerevisiae and identification of an active-site nucleophile (1990), Biochemistry, 29, 7531-7538.
[Anderson 1989] Anderson, M.S.; Muehlbacher, M.; Street, I.P.; Proffitt, J.; Poulter, C.D. Isopentenyl diphosphate:dimethylallyl diphosphate isomerase. An improved purification of the enzyme and isolation of the gene from Saccharomyces cerevisiae (1989), J. Biol. Chem., 264, 19169-19175.
[Wanders 1996] Wanders, R.J.A.; Romeijn, G.J. Cholesterol biosynthesis in Zellweger syndrome: normal activity of mevalonate kinase, mevalonate-5'-pyrophosphate decarboxylase and IPP-isomerase in patients' fibroblasts but deficient mevalonate kinase activity in liver (1996), J. Inherit. Metab. Dis., 19, 193-196.
[Ramos-Valdivia 1998] Ramos-Valdivia, A.C.; Van Der Heijden, R.; Verpoorte, R. Isopentenyl diphosphate isomerase and prenyltransferase activities in Rubiaceous and Apocynaceous cultures (1998), Phytochemistry, 48, 961-969.
[Oudjama 2001] Oudjama, Y.; Durbecq, V.; Sainz, G.; Clantin, B.; Tricot, C.; Stalon, V.; Villeret, V.; Droogmans, L. Preliminary structural studies of Escherichia coli isopentenyl diphosphate isomerase (2001), Acta Crystallogr. Sect. D, 57, 287-288.
[Thompson 2002] Thompson, K.; Dunford, J.E.; Ebetino, F.H.; Rogers, M.J. Identification of a bisphosphonate that inhibits isopentenyl diphosphate isomerase and farnesyl diphosphate synthase (2002), Biochem. Biophys. Res. Commun., 290, 869-873.
[Durbecq 2001] Durbecq, V.; Sainz, G.; Oudjama, Y.; Clantin, B.; Bompard-Gilles, C.; Tricot, C.; Caillet, J.; Stalon, V.; Droogmans, L.; Villeret, V. Crystal structure of isopentenyl diphosphate:dimethylallyl diphosphate isomerase (2001), EMBO J., 20, 1530-1537.
[Yamashita 2004] Yamashita, S.; Hemmi, H.; Ikeda, Y.; Nakayama, T.; Nishino, T. Type 2 isopentenyl diphosphate isomerase from a thermoacidophilic archaeon Sulfolobus shibatae (2004), Eur. J. Biochem., 271, 1087-1093.
[Wouters 2003a] Wouters, J.; Oudjama, Y.; Ghosh, S.; Stalon, V.; Droogmans, L.; Oldfield, E. Structure and mechanism of action of isopentenylpyrophosphate-dimethylallylpyrophosphate isomerase (2003), J. Am. Chem. Soc., 125, 3198-3199.
[Carrigan 2003] Carrigan, C.N.; Poulter, C.D. Zinc is an essential cofactor for type I isopentenyl diphosphate:dimethylallyl diphosphate isomerase (2003), J. Am. Chem. Soc., 125, 9008-9009.
[Barkley 2004a] Barkley, S.J.; Cornish, R.M.; Poulter, C.D. Identification of an archaeal type II isopentenyl diphosphate isomerase in Methanothermobacter thermautotrophicus (2004), J. Bacteriol., 186, 1811-1817.
[Wouters 2003b] Wouters, J.; Oudjama, Y.; Barkley, S.J.; Tricot, C.; Stalon, V.; Droogmans, L.; Poulter, C.D. Catalytic mechanism of Escherichia coli isopentenyl diphosphate isomerase involves Cys-67, Glu-116, and Tyr-104 as suggested by crystal structures of complexes with transition state analogues and irreversible inhibitors (2003), J. Biol. Chem., 278, 11903-11908.
[Steinbacher 2003] Steinbacher, S.; Kaiser, J.; Gerhardt, S.; Eisenreich, W.; Huber, R.; Bacher, A.; Rohdich, F. Crystal structure of the type II isopentenyl diphosphate:dimethylallyl diphosphate isomerase from Bacillus subtilis (2003), J. Mol. Biol., 329, 973-982.
[Wouters 2004] Wouters, J.; Oudjama, Y.; Stalon, V.; Droogmans, L.; Poulter, C.D. Crystal structure of the C67A mutant of isopentenyl diphosphate isomerase complexed with a mechanism-based irreversible inhibitor (2004), Proteins, 54, 216-221.
[Hemmi 2004] Hemmi, H.; Ikeda, Y.; Yamashita, S.; Nakayama, T.; Nishino, T. Catalytic mechanism of type 2 isopentenyl diphosphate:dimethylallyl diphosphate isomerase: verification of a redox role of the flavin cofactor in a reaction with no net redox change (2004), Biochem. Biophys. Res. Commun., 322, 905-910.
[Siddiqui 2005] Siddiqui, M.A.; Yamanaka, A.; Hirooka, K.; Bamaba, T.; Kobayashi, A.; Imanaka, T.; Fukusaki, E.i.; Fujiwara, S. Enzymatic and structural characterization of type II isopentenyl diphosphate isomerase from hyperthermophilic archaeon Thermococcus kodakaraensis (2005), Biochem. Biophys. Res. Commun., 331, 1127-1136.
[de Ruyck 2005] de Ruyck, J.; Rothman, S.C.; Poulter, C.D.; Wouters, J. Structure of Thermus thermophilus type 2 isopentenyl diphosphate isomerase inferred from crystallography and molecular dynamics (2005), Biochem. Biophys. Res. Commun., 338, 1515-1518.
[Takagi 2004] Takagi, M.; Kaneda, K.; Shimizu, T.; Hayakawa, Y.; Seto, H.; Kuzuyama, T. Bacillus subtilis ypgA gene is fni, a nonessential gene encoding type 2 isopentenyl diphosphate isomerase (2004), Biosci. Biotechnol. Biochem., 68, 132-137.
[Laupitz 2004] Laupitz, R.; Hecht, S.; Amslinger, S.; Zepeck, F.; Kaiser, J.; Richter, G.; Schramek, N.; Steinbacher, S.; Huber, R.; Arigoni, D.; Bacher, A.; Eisenreich, W.; Rohdich, F. Biochemical characterization of Bacillus subtilis type II isopentenyl diphosphate isomerase, and phylogenetic distribution of isoprenoid biosynthesis pathways (2004), Eur. J. Biochem., 271, 2658-2669.
[Wouters 2005] Wouters, J.; Yin, F.; Song, Y.; Zhang, Y.; Oudjama, Y.; Stalon, V.; Droogmans, L.; Morita, C.T.; Oldfield, E. A crystallographic investigation of phosphoantigen binding to isopentenyl pyrophosphate/dimethylallyl pyrophosphate isomerase (2005), J. Am. Chem. Soc., 127, 536-537.
[Barkley 2004b] Barkley, S.J.; Desai, S.B.; Poulter, C.D. Type II isopentenyl diphosphate isomerase from Synechocystis sp. strain PCC 6803 (2004), J. Bacteriol., 186, 8156-8158.
[Rothman 2007] Rothman, S.C.; Helm, T.R.; Poulter, C.D. Kinetic and spectroscopic characterization of type II isopentenyl diphosphate isomerase from Thermus thermophilus: evidence for formation of substrate-induced flavin species (2007), Biochemistry, 46, 5437-5445.
[Kittleman 2007] Kittleman, W.; Thibodeaux, C.J.; Liu, Y.N.; Zhang, H.; Liu, H.W. Characterization and mechanistic studies of type II isopentenyl diphosphate:dimethylallyl diphosphate isomerase from Staphylococcus aureus (2007), Biochemistry, 46, 8401-8413.
[Hoshino 2006] Hoshino, T.; Tamegai, H.; Kakinuma, K.; Eguchi, T. Inhibition of type 2 isopentenyl diphosphate isomerase from Methanocaldococcus jannaschii by a mechanism-based inhibitor of type 1 isopentenyl diphosphate isomerase (2006), Bioorg. Med. Chem., 14, 6555-6559.
[Lee 2006] Lee, S.; Poulter, C.D. Escherichia coli type I isopentenyl diphosphate isomerase: structural and catalytic roles for divalent metals (2006), J. Am. Chem. Soc., 128, 11545-11550.
[Johnston 2007] Johnston, J.B.; Walker, J.R.; Rothman, S.C.; Poulter, C.D. Type-2 isopentenyl diphosphate isomerase. Mechanistic studies with cyclopropyl and epoxy analogues (2007), J. Am. Chem. Soc., 129, 7740-7741.
[de Ruyck 2006] de Ruyck, J.; Durisotti, V.; Oudjama, Y.; Wouters, J. Structural role for Tyr-104 in Escherichia coli isopentenyl-diphosphate isomerase: site-directed mutagenesis, enzymology, and protein crystallography (2006), J. Biol. Chem., 281, 17864-17869.
[Clizbe 2007] Clizbe, D.B.; Owens, M.L.; Masuda, K.R.; Shackelford, J.E.; Krisans, S.K. IDI2, a second isopentenyl diphosphate isomerase in mammals (2007), J. Biol. Chem., 282, 6668-6676.
[Zhang 2007] Zhang, C.; Liu, L.; Xu, H.; Wei, Z.; Wang, Y.; Lin, Y.; Gong, W. Crystal structures of human IPP isomerase: new insights into the catalytic mechanism (2007), J. Mol. Biol., 366, 1437-1446.
[Zheng 2007] Zheng, W.; Sun, F.; Bartlam, M.; Li, X.; Li, R.; Rao, Z. The crystal structure of human isopentenyl diphosphate isomerase at 1.7 A resolution reveals its catalytic mechanism in isoprenoid biosynthesis (2007), J. Mol. Biol., 366, 1447-1458.
[de Ruyck 2008a] de Ruyck, J.; Oudjama, Y.; Wouters, J. Monoclinic form of isopentenyl diphosphate isomerase: a case of polymorphism in biomolecular crystals (2008), Acta Crystallogr. Sect. F, F64, 239-242.
[Fujiwara 2008] Fujiwara, S.; Yamanaka, A.; Yamada, Y.; Hirooka, K.; Higashibata, H.; Fukuda, W.; Nakayama, J.; Imanaka, T.; Fukusaki, E. Efficient synthesis of trans-polyisoprene compounds using two thermostable enzymes in an organic-aqueous dual-liquid phase system (2008), Biochem. Biophys. Res. Commun., 365, 118-123.
[Thibodeaux 2008] Thibodeaux, C.J.; Mansoorabadi, S.O.; Kittleman, W.; Chang, W.C.; Liu, H.W. Evidence for the involvement of acid/base chemistry in the reaction catalyzed by the type II isopentenyl diphosphate/dimethylallyl diphosphate isomerase from Staphylococcus aureus (2008), Biochemistry, 47, 2547-2558.
[de Ruyck 2008b] de Ruyck, J.; Pouyez, J.; Rothman, S.C.; Poulter, D.; Wouters, J. Crystal structure of type 2 isopentenyl diphosphate isomerase from Thermus thermophilus in complex with inorganic pyrophosphate (2008), Biochemistry, 47, 9051-9053.
[Liao 2008] Liao, Z.; Chen, M.; Yang, Y.; Yang, C.; Fu, Y.; Zhang, Q.; Wang, Q. A new isopentenyl diphosphate isomerase gene from sweet potato: cloning, characterization and color complementation (2008), Biologia, 63, 221-226.
[Wang 2009] Wang, Y.; Qiu, C.; Zhang, F.; Guo, B.; Miao, Z.; Sun, X.; Tang, K. Molecular cloning, expression profiling and functional analyses of a cDNA encoding isopentenyl diphosphate isomerase from Gossypium barbadense (2009), Biosci. Rep., 29, 111-119.
[Pan 2008] Pan, X.; Chen, M.; Liu, Y.; Wang, Q.; Zeng, L.; Li, L.; Liao, Z. A new isopentenyl diphosphate isomerase gene from Camptotheca acuminata: cloning, characterization and functional expression in Escherichia coli (2008), DNA Seq., 19, 98-105.
[Rothman 2008] Rothman, S.C.; Johnston, J.B.; Lee, S.; Walker, J.R.; Poulter, C.D. Type II isopentenyl diphosphate isomerase: irreversible inactivation by covalent modification of flavin (2008), J. Am. Chem. Soc., 130, 4906-4913.
[Walker 2008] Walker, J.R.; Rothman, S.C.; Poulter, C.D. Synthesis and evaluation of substrate analogues as mechanism-based inhibitors of type II isopentenyl diphosphate isomerase (2008), J. Org. Chem., 73, 726-729.
[Phillips 2008] Phillips, M.A.; DAuria, J.C.; Gershenzon, J.; Pichersky, E. The Arabidopsis thaliana type I isopentenyl diphosphate isomerases are targeted to multiple subcellular compartments and have overlapping functions in isoprenoid biosynthesis (2008), Plant Cell, 20, 677-696.
[Okada 2008] Okada, K.; Kasahara, H.; Yamaguchi, S.; Kawaide, H.; Kamiya, Y.; Nojiri, H.; Yamane, H. Genetic evidence for the role of isopentenyl diphosphate isomerases in the mevalonate pathway and plant development in Arabidopsis (2008), Plant Cell Physiol., 49, 604-616.
[Dutoit 2008] Dutoit, R.; de Ruyck, J.; Durisotti, V.; Legrain, C.; Jacobs, E.; Wouters, J. Overexpression, physicochemical characterization, and modeling of a hyperthermophilic Pyrococcus furiosus type 2 IPP isomerase (2008), Proteins Struct. Funct. Bioinform., 71, 1699-1707.
[Ghimire 2009] Ghimire, G.P.; Lee, H.C.; Sohng, J.K. Improved squalene production via modulation of the methylerythritol 4-phosphate pathway and heterologous expression of genes from Streptomyces peucetius ATCC 27952 in Escherichia coli (2009), Appl. Environ. Microbiol., 75, 7291-7293.
[Ohto 2009] Ohto, C.; Muramatsu, M.; Obata, S.; Sakuradani, E.; Shimizu, S. Prenyl alcohol production by expression of exogenous isopentenyl diphosphate isomerase and farnesyl diphosphate synthase genes in Escherichia coli (2009), Biosci. Biotechnol. Biochem., 73, 186-188.
[Unno 2009] Unno, H.; Yamashita, S.; Ikeda, Y.; Sekiguchi, S.Y.; Yoshida, N.; Yoshimura, T.; Kusunoki, M.; Nakayama, T.; Nishino, T.; Hemmi, H. New role of flavin as a general acid-base catalyst with no redox function in type 2 isopentenyl-diphosphate isomerase (2009), J. Biol. Chem., 284, 9160-9167.
[Lai 2009] Lai, D.; Lluncor, B.; Schroeder, I.; Gunsalus, R.P.; Liao, J.C.; Monbouquette, H.G. Reconstruction of the archaeal isoprenoid ether lipid biosynthesis pathway in Escherichia coli through digeranylgeranylglyceryl phosphate (2009), Metab. Eng., 11, 184-191.
[Sun 2010] Sun, J.; Zhang, Y.; Liu, H.; Zou, Z.; Zhang, C.; Zhang, X.; Li, H.; Ye, Z. A novel cytoplasmic isopentenyl diphosphate isomerase gene from tomato (Solanum lycopersicum): Cloning, expression, and color complementation (2010), Plant Mol. Biol. Rep., 28, 473-480.
[Battilana 2009] Battilana, J.; Costantini, L.; Emanuelli, F.; Sevini, F.; Segala, C.; Moser, S.; Velasco, R.; Versini, G.; Stella Grando, M. The 1-deoxy-D: -xylulose 5-phosphate synthase gene co-localizes with a major QTL affecting monoterpene content in grapevine (2009), Theor. Appl. Genet., 118, 653-669.
[Hoshino 2011] Hoshino, T.; Nango, E.; Baba, S.; Eguchi, T.; Kumasaka, T. Crystallization and preliminary X-ray analysis of isopentenyl diphosphate isomerase from Methanocaldococcus jannaschii (2011), Acta Crystallogr. Sect. F, 67, 101-103.
[Sharma 2010] Sharma, N.K.; Pan, J.J.; Poulter, C.D. Type II isopentenyl diphosphate isomerase: probing the mechanism with alkyne/allene diphosphate substrate analogues (2010), Biochemistry, 49, 6228-6233.
[Thibodeaux 2010] Thibodeaux, C.J.; Chang, W.C.; Liu, H.W. Linear free energy relationships demonstrate a catalytic role for the flavin mononucleotide coenzyme of the type II isopentenyl diphosphate:dimethylallyl diphosphate isomerase (2010), J. Am. Chem. Soc., 132, 9994-9996.
[Nakatani 2012] Nakatani, H.; Goda, S.; Unno, H.; Nagai, T.; Yoshimura, T.; Hemmi, H. Substrate-induced change in the quaternary structure of type 2 isopentenyl diphosphate isomerase from Sulfolobus shibatae (2012), J. Bacteriol., 194, 3216-3224.
[Zhou 2013] Zhou, C.; Li, Z.; Wiberley-Bradford, A.E.; Weise, S.E.; Sharkey, T.D. Isopentenyl diphosphate and dimethylallyl diphosphate/isopentenyl diphosphate ratio measured with recombinant isopentenyl diphosphate isomerase and isoprene synthase (2013), Anal. Biochem., 440, 130-136.
[Berthelot 2012] Berthelot, K.; Estevez, Y.; Deffieux, A.; Peruch, F. Isopentenyl diphosphate isomerase: A checkpoint to isoprenoid biosynthesis (2012), Biochimie, 94, 1621-1634.
[Sen 2012] Sen, S.E.; Tomasello, A.; Grasso, M.; Denton, R.; Macor, J.; Beliveau, C.; Cusson, M.; Crowell, D.N. Cloning, expression and characterization of lepidopteran isopentenyl diphosphate isomerase (2012), Insect Biochem. Mol. Biol., 42, 739-750.
[Diaz 2012] Diaz, M.E.; Mayoral, J.G.; Priestap, H.; Nouzova, M.; Rivera-Perez, C.; Noriega, F.G. Characterization of an isopentenyl diphosphate isomerase involved in the juvenile hormone pathway in Aedes aegypti (2012), Insect Biochem. Mol. Biol., 42, 751-757.
[Heaps 2011] Heaps, N.A.; Poulter, C.D. Type-2 isopentenyl diphosphate isomerase: evidence for a stepwise mechanism (2011), J. Am. Chem. Soc., 133, 19017-19019.
[Guirimand 2012] Guirimand, G.; Guihur, A.; Phillips, M.A.; Oudin, A.; Glevarec, G.; Melin, C.; Papon, N.; Clastre, M.; St-Pierre, B.; Rodriguez-Concepcion, M.; Burlat, V.; Courdavault, V. A single gene encodes isopentenyl diphosphate isomerase isoforms targeted to plastids, mitochondria and peroxisomes in Catharanthus roseus (2012), Plant Mol. Biol., 79, 443-459.
[Nagai 2011] Nagai, T.; Unno, H.; Janczak, M.W.; Yoshimura, T.; Poulter, C.D.; Hemmi, H. Covalent modification of reduced flavin mononucleotide in type-2 isopentenyl diphosphate isomerase by active-site-directed inhibitors (2011), Proc. Natl. Acad. Sci. USA, 108, 20461-20466.
[Thibodeaux 2017] Thibodeaux, C.J.; Liu, H.W. The type II isopentenyl diphosphate dimethylallyl diphosphate isomerase (IDI-2) a model for acid/base chemistry in flavoenzyme catalysis (2017), Arch. Biochem. Biophys., 632, 47-58 .
[Janczak 2016] Janczak, M.W.; Poulter, C.D. Kinetic and binding studies of Streptococcus pneumoniae type 2 isopentenyl diphosphate dimethylallyl diphosphate isomerase (2016), Biochemistry, 55, 2260-2268 .
[Neti 2016] Neti, S.S.; Eckert, D.M.; Poulter, C.D. Construction of functional monomeric type 2 isopentenyl diphosphate dimethylallyl diphosphate isomerase (2016), Biochemistry, 55, 4229-4238 .
[de Ruyck 2014] de Ruyck, J.; Janczak, M.W.; Neti, S.S.; Rothman, S.C.; Schubert, H.L.; Cornish, R.M.; Matagne, A.; Wouters, J.; Poulter, C.D. Determination of kinetics and the crystal structure of a novel type 2 isopentenyl diphosphate dimethylallyl diphosphate isomerase from Streptococcus pneumoniae (2014), ChemBioChem, 15, 1452-1458 .
[Wei 2014] Wei, L.; Yin, L.; Hu, X.; Xu, Y.; Chen, F. A novel chloroplastic isopentenyl diphosphate isomerase gene from Jatropha curcas Cloning, characterization and subcellular localization (2014), Electron. J. Biotechnol., 17, 296-303 .
[Li 2016] Li, Z.; Ji, J.; Wang, G.; Josine, T.; Wu, J.; Diao, J.; Wu, W.; Guan, C. Cloning and heterologous expression of isopentenyl diphosphate isomerase gene from Lycium chinense (2016), J. Plant Biochem. Biotechnol., 25, 40-48 .
[Chen 2018] Chen, H.; Li, M.; Liu, C.; Zhang, H.; Xian, M.; Liu, H. Enhancement of the catalytic activity of isopentenyl diphosphate isomerase (IDI) from Saccharomyces cerevisiae through random and site-directed mutagenesis (2018), Microb. Cell Fact., 17, 65 .
[Zhang 2015] Zhang, X.; Guan, H.; Dai, Z.; Guo, J.; Shen, Y.; Cui, G.; Gao, W.; Huang, L. Functional analysis of the isopentenyl diphosphate isomerase of Salvia miltiorrhiza via color complementation and RNA interference (2015), Molecules, 20, 20206-20218 .
[Chaves 2016] Chaves, J.E.; Romero, P.R.; Kirst, H.; Melis, A. Role of isopentenyl-diphosphate isomerase in heterologous cyanobacterial (Synechocystis) isoprene production (2016), Photosynth. Res., 130, 517-527 .
[Pankratov 2016] Pankratov, I.; McQuinn, R.; Schwartz, J.; Bar, E.; Fei, Z.; Lewinsohn, E.; Zamir, D.; Giovannoni, J.J.; Hirschberg, J. Fruit carotenoid-deficient mutants in tomato reveal a function of the plastidial isopentenyl diphosphate isomerase (IDI1) in carotenoid biosynthesis (2016), Plant J., 88, 82-94 .
[Ma 2017] Ma, D.; Li, G.; Alejos-Gonzalez, F.; Zhu, Y.; Xue, Z.; Wang, A.; Zhang, H.; Li, X.; Ye, H.; Wang, H.; Liu, B.; Xie, D.Y. Overexpression of a type-I isopentenyl pyrophosphate isomerase of Artemisia annua in the cytosol leads to high arteannuin B production and artemisinin increase (2017), Plant J., 91, 466-479 .